Reaction: L-Tryptophan + Human serum albumin <-> HSA-Tryptophan-Complex (SABIO-RK)

Homo sapiens: enzyme. Source: Characterization of the binding and chiral separation of D- and L-tryptophan on a high-performance immobilized human serum albumin column (PMID 8408417).
  Human serum albumin + L-Tryptophan => HSA-Tryptophan-Complex